Type: synthetic organic

Targets:
1. 4-aminobutyrate aminotransferase [ABAT] (inhibitor, inhibition; pIC50 5.3; human; PMID 16290145)
2. aldehyde dehydrogenase 5 family member A1 [ALDH5A1] (inhibitor, inhibition; pIC50 6.5; human; PMID 16290145)

Ligand: 4-acryloylphenol